PNG1 (SGD:S000006017)
Organism: Saccharomyces cerevisiae S288C
Type: Gene Ontology causal activity model

Annotated activities:
- PNG1 acts in protein quality control for misfolded or incompletely synthesized proteins [mutant phenotype: PMID 10831608]
- PNG1 acts in protein deglycosylation [direct assay: PMID 10831608]
- PNG1 acts in protein deglycosylation (part of ERAD pathway) [mutant phenotype: PMID 25497214]
- PNG1 acts in ubiquitin-dependent glycoprotein ERAD pathway (input EPS1; input SNG1) [mutant phenotype: PMID 27433019]
- PNG1 acts in protein deglycosylation (input MMM1; input SNG1; input ASI3; input EPS1) [mutant phenotype: PMID 27433019]
- PNG1 has peptide-N4-(N-acetyl-beta-glucosaminyl)asparagine amidase activity [direct assay: PMID 10831608]
- PNG1 has zinc ion binding [automatically integrated combinatorial: PMID 30358795]
Other statements:
- PNG1 (located in cytosol) [direct assay: PMID 10831608]
- PNG1 (located in mitochondrion) [high throughput direct assay: PMID 16823961]
- PNG1 (located in nucleus) [direct assay: PMID 10831608]